Curated chemical-gene interactions, Comparative Toxicogenomics Database
Organism: Rattus norvegicus

The compound results in decreased activity of protein:
- Fgf20 (PMID 12704805)

Effects on cell and tissue processes:
- [the compound results in decreased activity of FGFR1 protein] inhibits the reaction [Nicotine results in increased cell population proliferation], in Lateral Ventricles, Neural Stem Cells (PMID 17241745)
- the compound inhibits the reaction [[Botulinum Toxins, Type A results in increased cellular response to molecule of bacterial origin] which results in increased uptake of Botulinum Toxins, Type A], in Embryo, Mammalian, Cerebral Cortex, Neurons, Cells, Cultured (PMID 32088326)
- the compound inhibits the reaction [CPE protein alternative form inhibits the reaction [Hydrogen Peroxide results in increased positive regulation of cell death]], in Brain, Neurons, Cells, Cultured (PMID 25426952)

Compound: SU 5402 (MeSH C105686)
